A KEGG ortholog group

## Functional classification
- Enzymes > 3. Hydrolases > 3.5  Acting on carbon-nitrogen bonds, other than peptide bonds > 3.5.1  In linear amides > 3.5.1.98  histone deacetylase
- Chromosome > Eukaryotic Type > Histone modification proteins > HDACs (histone deacetylases) > Class I HDACs

The ortholog described above: histone deacetylase HOS2
KEGG ortholog K11483
Symbol: HOS2
EC: 3.5.1.98

## Genes in model organisms
- Saccharomyces cerevisiae (budding yeast): HOS2
- Schizosaccharomyces pombe (fission yeast): hos2

## Cross-references
- GO:

## References
- Wang A et al. Requirement of Hos2 histone deacetylase for gene activity in yeast. Science 298:1412-4 (2002)
